MNXR198567: 3-Hydroxy-2-Methylpropanoyl Coenzyme A Hydrolase

Reaction: (S)-3-hydroxy-2-methylpropanoate (MNXM1105921) + H(+) (MNXM1) + CoA (MNXM727276) = 3-hydroxy-2-methylpropanoyl-CoA (MNXM1364135) + H2O (WATER)
Mass and charge balanced.
Compounds:
- (S)-3-hydroxy-2-methylpropanoate (MNXM1105921; chebi:62638), C4H7O3, charge -1, SMILES C[C@@H](CO)C(=O)[O-]
- H(+) (MNXM1; mnx:PROTON), H, charge 1, SMILES [H+]
- CoA (MNXM727276; chebi:57287), C21H32N7O16P3S, charge -4, SMILES CC(C)(COP(=O)([O-])OP(=O)([O-])OC[C@H]1O[C@@H](N2C=NC3=C2N=CN=C3N)[C@H](O)[C@@H]1OP(=O)([O-])[O-])[C@@H](O)C(=O)NCCC(=O)NCCS
- 3-hydroxy-2-methylpropanoyl-CoA (MNXM1364135; chebi:57340), C25H38N7O18P3S, charge -4, SMILES CC(CO)C(=O)SCCNC(=O)CCNC(=O)[C@H](O)C(C)(C)COP(=O)([O-])OP(=O)([O-])OC[C@H]1O[C@@H](N2C=NC3=C2N=CN=C3N)[C@H](O)[C@@H]1OP(=O)([O-])[O-]
- H2O (WATER; mnx:WATER), H2O, charge 0, SMILES [H]O[H]

The same reaction in each source database:
- BiGG r0779 (3-Hydroxy-2-Methylpropanoyl Coenzyme A Hydrolase): Coenzyme A + H+ + 3-Hydroxy-2-methylpropanoate = H2O H2O + 3-Hydroxyisobutyryl Coenzyme A
- VMH r0779: Water + 3-hydroxy-2-methylpropanoyl-CoA(4-) => h + Coenzyme A + 3-hydroxy-2-methylpropanoate
